MNXR195119: dehydrogluconokinase

Reaction: 6-Phospho-2-keto-3-deoxy-D-gulonate + ADP = 2-Keto-3-deoxy-D-gulonate + ATP
Not balanced or not checked.
EC numbers: 2.7.1.13 (dehydrogluconokinase)

The same reaction in each source database:
- SABIO-RK 15730: ATP + 2-Keto-3-deoxy-D-gulonate = ADP + 6-Phospho-2-keto-3-deoxy-D-gulonate
